2-Naphthylamine
Cricetulus griseus, Comparative Toxicogenomics Database, MeSH D015081

2-Naphthylamine results in increased mutagenesis of gene:
- HPRT1 (PMID 36040704)

Effects on cell and tissue processes:
- 2-Naphthylamine results in decreased cellular metabolic process, in CHO Cells (PMID 36040704)
- 2-Naphthylamine results in increased DNA catabolic process, endonucleolytic, in CHO Cells (PMID 36040704)
- [2-Naphthylamine results in increased DNA catabolic process, endonucleolytic] which results in increased expression of H2AX protein, in CHO Cells (PMID 36040704)
- 2-Naphthylamine affects reactive oxygen species metabolic process, in CHO Cells, Intracellular Space (PMID 36040704)
- [2-Naphthylamine affects reactive oxygen species metabolic process] which results in increased abundance of Reactive Oxygen Species, in CHO Cells, Intracellular Space (PMID 36040704)
